(+/-)-Dihydrobunolol (cpd02962) in ModelSEED biochemistry

formula C17H28NO3, charge 1, mass 294.0; SMILES CC(C)(C)[NH2+]CC(O)COc1cccc2c1CCCC2O; InChIKey LGXDICLRWHYEIS-UHFFFAOYSA-O

Synonyms: (+/-)-5-[(tert-Butylamino)-2'-hydroxypropoxy]-1,2,3,4-tetrahydro-1- naphthol; (+/-)-5-[(tert-Butylamino)-2'-hydroxypropoxy]-1,2,3,4-tetrahydro-1-naphthol; dihydrobunolol; rac-N-tert-butyl-2-hydroxy-3-[(5-hydroxy-5,6,7,8-tetrahydronaphthalen-1-yl)oxy]propan-1-aminium

KEGG C04875; ChEBI 58611

Consumed in:
- NADP + (+/-)-Dihydrobunolol <=> NADPH + H+ + (+/-)-Bunolol (rxn03169, EC 1.1.1.160)
- NADP + (+/-)-Dihydrobunolol <=> NADPH + H+ + (-)-Bunolol (rxn15482, EC 1.1.1.160)